Regulator: hsa-mir-494-3p
Type: microRNA
Organism: Homo sapiens
Identifier: URS0000535FDD_9606

Targets:
hsa-mir-494-3p (microRNA) increases the expression of CDH1 by post transcriptional regulation. PMID 25955111
hsa-mir-494-3p (microRNA) represses the expression of CDH2 by post transcriptional regulation. PMID 25955111
hsa-mir-494-3p (microRNA) represses the expression of CXCR4 by post transcriptional regulation. PMID 24644030, PMID 25955111
hsa-mir-494-3p (microRNA) represses the expression of VIM by post transcriptional regulation. PMID 25955111